Type: synthetic organic

Targets:
1. cyclin dependent kinase 2 [CDK2] (inhibitor, inhibition; pIC50 4.0; human; PMID 10632371)
2. cyclin dependent kinase 4 [CDK4] (inhibitor, inhibition; pIC50 6.7; human; PMID 10632371)

Ligand: Cdk4 inhibitor II